Ligand: Anxa1
Organism: Mus musculus
Protein name: Annexin A1

Receptors in cell-cell communication lists:
1. Fpr1 (N-formyl peptide receptor 1): listed by Baccin 2020, Cain 2020, CellChatDB v2, CellTalkDB, ConnectomeDB2025, Ding 2016, LIANA mouse consensus, NicheNet v1, OmniPath ligrecextra, Skelly 2018; ANNEXIN signalling; secreted signaling; inferred from the human pair; stimulation; membrane ligand; curators' verdict: irrelevant; PMID 23230437, 29659553, 10882119, 16189514, 12560218, 15187149
2. Fpr2 (Formyl peptide receptor 2): listed by Baccin 2020, Cain 2020, CellChatDB v2, CellTalkDB, ConnectomeDB2025, Ding 2016, NicheNet v1, OmniPath ligrecextra; ANNEXIN signalling; secreted signaling; inferred from the human pair; stimulation; membrane ligand; curators' verdict: irrelevant; PMID 23230437, 29263330, 12368905, 12560218, 16278303, 10882119, 15187149, 21042851, 22610094
3. Egfr (Epidermal growth factor receptor): listed by Baccin 2020, Cain 2020, LIANA mouse consensus, NicheNet v1, OmniPath ligrecextra, Skelly 2018; predicted; membrane ligand; curators' verdict: incorrect; PMID 15581623, 20029029, 24189400, 31980649
4. Dysf (Dysferlin): listed by Baccin 2020, Cain 2020, CellTalkDB, LIANA mouse consensus, Skelly 2018; secreted ligand; curators' verdict: not expressed; PMID 14506282
5. Fpr3: listed by Baccin 2020, Cain 2020, CellChatDB v2; ANNEXIN signalling; secreted signaling; secreted ligand; curators' verdict: not expressed; PMID 33082511, 15187149
6. Mtnr1a (Melatonin receptor type 1A): listed by LIANA mouse consensus, NicheNet v1, OmniPath ligrecextra; predicted; PMID 32196115
7. Adra2a (Alpha-2A adrenergic receptor): listed by LIANA mouse consensus, OmniPath ligrecextra; PMID 32196115
8. A0A0N4SV63: listed by OmniPath ligrecextra; PMID 14506282
9. Ackr3 (Atypical chemokine receptor 3): listed by NicheNet v1; predicted
10. Agtr1a (Type-1 angiotensin II receptor A): listed by NicheNet v1; predicted
11. Agtr2 (Type-2 angiotensin II receptor): listed by NicheNet v1; predicted
12. Aplnr (Apelin receptor): listed by NicheNet v1; predicted
13. Avpr1a (Vasopressin V1a receptor): listed by NicheNet v1; predicted
14. Avpr1b (Vasopressin V1b receptor): listed by NicheNet v1; predicted
15. Bdkrb1 (B1 bradykinin receptor): listed by NicheNet v1; predicted
16. Bdkrb2 (B2 bradykinin receptor): listed by NicheNet v1; predicted
17. Bmpr1a (Bone morphogenetic protein receptor type-1A): listed by NicheNet v1; predicted
18. C3ar1 (C3a anaphylatoxin chemotactic receptor): listed by NicheNet v1; predicted
19. C5ar1 (C5a anaphylatoxin chemotactic receptor 1): listed by NicheNet v1; predicted
20. Cckar (Cholecystokinin receptor type A): listed by NicheNet v1; predicted
21. Cckbr (Gastrin/cholecystokinin type B receptor): listed by NicheNet v1; predicted
22. Ccr1 (C-C chemokine receptor type 1): listed by NicheNet v1; predicted
23. Ccr10 (C-C chemokine receptor type 10): listed by NicheNet v1; predicted
24. Ccr2 (C-C chemokine receptor type 2): listed by NicheNet v1; predicted
25. Ccr3 (Probable C-C chemokine receptor type 3): listed by NicheNet v1; predicted
26. Ccr4 (C-C chemokine receptor type 4): listed by NicheNet v1; predicted
27. Ccr5 (C-C chemokine receptor type 5): listed by NicheNet v1; predicted
28. Ccr6 (C-C chemokine receptor type 6): listed by NicheNet v1; predicted
29. Ccr7 (C-C chemokine receptor type 7): listed by NicheNet v1; predicted
30. Ccr8 (C-C chemokine receptor type 8): listed by NicheNet v1; predicted
31. Ccr9 (C-C chemokine receptor type 9): listed by NicheNet v1; predicted
32. Cd4 (T-cell surface glycoprotein CD4): listed by NicheNet v1; predicted
33. Cd44 (CD44 antigen): listed by NicheNet v1; predicted
34. Cxcr1 (C-X-C chemokine receptor type 1): listed by NicheNet v1; predicted
35. Cxcr2 (C-X-C chemokine receptor type 2): listed by NicheNet v1; predicted
36. Cxcr3 (C-X-C chemokine receptor type 3): listed by NicheNet v1; predicted
37. Cxcr4 (C-X-C chemokine receptor type 4): listed by NicheNet v1; predicted
38. Cxcr5 (C-X-C chemokine receptor type 5): listed by NicheNet v1; predicted
39. Cxcr6 (C-X-C chemokine receptor type 6): listed by NicheNet v1; predicted
40. Ddr2 (Discoidin domain-containing receptor 2): listed by NicheNet v1; predicted
41. Ednra (Endothelin-1 receptor): listed by NicheNet v1; predicted
42. Ednrb (Endothelin receptor type B): listed by NicheNet v1; predicted
43. Epha5 (Ephrin type-A receptor 5): listed by NicheNet v1; predicted
44. Erbb2 (Receptor tyrosine-protein kinase erbB-2): listed by NicheNet v1; predicted
45. F2r (Proteinase-activated receptor 1): listed by NicheNet v1; predicted
46. F2rl1 (Proteinase-activated receptor 2): listed by NicheNet v1; predicted
47. F2rl2 (Proteinase-activated receptor 3): listed by NicheNet v1; predicted
48. F2rl3 (Proteinase-activated receptor 4): listed by NicheNet v1; predicted
49. Fas (Tumor necrosis factor receptor superfamily member 6): listed by NicheNet v1; predicted
50. Fpr-rs3 (Formyl peptide receptor-related sequence 3): listed by CellChatDB v2; ANNEXIN signalling; secreted signaling; PMID 33082511
51. Fpr-rs4 (Formyl peptide receptor-related sequence 4): listed by CellChatDB v2; ANNEXIN signalling; secreted signaling; PMID 33082511
52. Fpr-rs6 (Formyl peptide receptor-related sequence 6): listed by CellChatDB v2; ANNEXIN signalling; secreted signaling; PMID 33082511
53. Fpr-rs7 (Formyl peptide receptor-related sequence 7): listed by CellChatDB v2; ANNEXIN signalling; secreted signaling; PMID 33082511
54. Fpr-s1 (Formyl peptide receptor-related sequence 1): listed by OmniPath ligrecextra; stimulation; PMID 10882119, 12368905, 16278303, 12560218, 15187149, 23230437, 21042851, 22610094
55. Fpr2+Fpr3: listed by CellChatDB v2; ANNEXIN signalling; secreted signaling; PMID 22610094
56. G5E8D5: listed by OmniPath ligrecextra; PMID 32196115
57. Galr1 (Galanin receptor type 1): listed by NicheNet v1; predicted
58. Galr2 (Galanin receptor type 2): listed by NicheNet v1; predicted
59. Galr3 (Galanin receptor type 3): listed by NicheNet v1; predicted
60. Gcgr (Glucagon receptor): listed by NicheNet v1; predicted
61. Ghsr (Growth hormone secretagogue receptor type 1): listed by NicheNet v1; predicted
62. Gnrhr (Gonadotropin-releasing hormone receptor): listed by NicheNet v1; predicted
63. Grm4 (Metabotropic glutamate receptor 4): listed by NicheNet v1; predicted
64. Grm7 (Metabotropic glutamate receptor 7): listed by LIANA mouse consensus
65. Grpr (Gastrin-releasing peptide receptor): listed by NicheNet v1; predicted
66. Hcrtr1 (Orexin/Hypocretin receptor type 1): listed by NicheNet v1; predicted
67. Hcrtr2 (Orexin receptor type 2): listed by NicheNet v1; predicted
68. Hmmr (Hyaluronan mediated motility receptor): listed by NicheNet v1; predicted
69. Hrh1 (Histamine H1 receptor): listed by NicheNet v1; predicted
70. Hrh3 (Histamine H3 receptor): listed by NicheNet v1; predicted
71. Hrh4 (Histamine H4 receptor): listed by NicheNet v1; predicted
72. Htr1a (5-hydroxytryptamine receptor 1A): listed by NicheNet v1; predicted
73. Htr1b (5-hydroxytryptamine receptor 1B): listed by NicheNet v1; predicted
74. Htr1d (5-hydroxytryptamine receptor 1D): listed by NicheNet v1; predicted
75. Htr1f (5-hydroxytryptamine receptor 1F): listed by NicheNet v1; predicted
76. Htr2a (5-hydroxytryptamine receptor 2A): listed by NicheNet v1; predicted
77. Htr2b (5-hydroxytryptamine receptor 2B): listed by NicheNet v1; predicted
78. Htr2c (5-hydroxytryptamine receptor 2C): listed by NicheNet v1; predicted
79. Htr5a (5-hydroxytryptamine receptor 5A): listed by NicheNet v1; predicted
80. Itga4 (Integrin alpha-4): listed by NicheNet v1; predicted
81. Kiss1r (KiSS-1 receptor): listed by NicheNet v1; predicted
82. Lifr (Leukemia inhibitory factor receptor): listed by NicheNet v1; predicted
83. Lpar1 (Lysophosphatidic acid receptor 1): listed by NicheNet v1; predicted
84. Lpar2 (Lysophosphatidic acid receptor 2): listed by NicheNet v1; predicted
85. Lpar4 (Lysophosphatidic acid receptor 4): listed by NicheNet v1; predicted
86. Mchr1 (Melanin-concentrating hormone receptor 1): listed by NicheNet v1; predicted
87. Met (Hepatocyte growth factor receptor): listed by NicheNet v1; predicted
88. Mtnr1b (Melatonin receptor type 1B): listed by NicheNet v1; predicted
89. Nmbr (Neuromedin-B receptor): listed by NicheNet v1; predicted
90. Nmur1 (Neuromedin-U receptor 1): listed by NicheNet v1; predicted
91. Nmur2 (Neuromedin-U receptor 2): listed by NicheNet v1; predicted
92. Npbwr1 (Neuropeptides B/W receptor type 1): listed by NicheNet v1; predicted
93. Npffr1: listed by NicheNet v1; predicted
94. Npffr2 (Neuropeptide FF receptor 2): listed by NicheNet v1; predicted
95. Npsr1 (Neuropeptide S receptor): listed by NicheNet v1; predicted
96. Npy1r (Neuropeptide Y receptor type 1): listed by NicheNet v1; predicted
97. Npy2r (Neuropeptide Y receptor type 2): listed by NicheNet v1; predicted
98. Npy4r (Neuropeptide Y receptor type 4): listed by NicheNet v1; predicted
99. Npy5r (Neuropeptide Y receptor type 5): listed by NicheNet v1; predicted
100. Ntsr1 (Neurotensin receptor type 1): listed by NicheNet v1; predicted
101. Ntsr2 (Neurotensin receptor type 2): listed by NicheNet v1; predicted
102. Oprd1 (Delta-type opioid receptor): listed by NicheNet v1; predicted
103. Oprk1 (Kappa-type opioid receptor): listed by NicheNet v1; predicted
104. Oprl1 (Nociceptin receptor): listed by NicheNet v1; predicted
105. Oprm1 (Mu-type opioid receptor): listed by NicheNet v1; predicted
106. Oxtr (Oxytocin receptor): listed by NicheNet v1; predicted
107. P2ry14 (P2Y purinoceptor 14): listed by NicheNet v1; predicted
108. Prokr1 (Prokineticin receptor 1): listed by NicheNet v1; predicted
109. Prokr2 (Prokineticin receptor 2): listed by NicheNet v1; predicted
110. Ptgdr2 (Prostaglandin D2 receptor 2): listed by NicheNet v1; predicted
111. Ptprf (Receptor-type tyrosine-protein phosphatase F): listed by NicheNet v1; predicted
112. Qrfpr (Pyroglutamylated RF-amide peptide receptor): listed by NicheNet v1; predicted
113. Rxfp3 (Relaxin-3 receptor 1): listed by NicheNet v1; predicted
114. Rxfp4 (Relaxin-3 receptor 2): listed by NicheNet v1; predicted
115. Sstr1 (Somatostatin receptor type 1): listed by NicheNet v1; predicted
116. Sstr2 (Somatostatin receptor type 2): listed by NicheNet v1; predicted
117. Sstr3 (Somatostatin receptor type 3): listed by NicheNet v1; predicted
118. Sstr4 (Somatostatin receptor type 4): listed by NicheNet v1; predicted
119. Sstr5 (Somatostatin receptor type 5): listed by NicheNet v1; predicted
120. Tacr1 (Substance-P receptor): listed by NicheNet v1; predicted
121. Tacr2 (Substance-K receptor): listed by NicheNet v1; predicted
122. Tacr3 (Neuromedin-K receptor): listed by NicheNet v1; predicted
123. Trhr (Thyrotropin-releasing hormone receptor): listed by NicheNet v1; predicted
124. Uts2r (Urotensin-2 receptor): listed by NicheNet v1; predicted
125. Vcam1 (Vascular cell adhesion protein 1): listed by NicheNet v1; predicted
126. Xcr1 (Chemokine XC receptor 1): listed by NicheNet v1; predicted